Reaction: PMF (MNXM01) [side 1] + propane-1,2-diol (MNXM1364595) [side 1] = PMF (MNXM01) [side 2] + propane-1,2-diol (MNXM1364595) [side 2]
Mass and charge balanced. Transport between compartments.
Compounds:
- PMF (MNXM01; mnx:PMF), H, charge 1, SMILES [H+]
- propane-1,2-diol (MNXM1364595; chebi:16997), C3H8O2, charge 0, SMILES CC(O)CO

The same reaction in each source database:
- ModelSEED: H+ [outside] + 1,2-Propanediol [outside] = H+ [inside] + 1,2-Propanediol [inside]

Names: Propane-1,2-diol transport via proton symport

Source identifiers: ModelSEED rxn12606
MetaNetX MNXR137115
